Possible Homo sapiens genes, matched automatically to the figure's text: MTHFD2, HIF1A

Caption: A schematic pathway of MTHFD2-mediated reprogramming leading to inhibited lung cancer and tumor aggressiveness.
Paper: Modulating redox homeostasis and cellular reprogramming through inhibited methylenetetrahydrofolate dehydrogenase 2 enzymatic activities in lung cancer. Chun-Hao Chan, et al. Aging (Albany NY). 2020 Sep 30;12(18):17930-17947. PMC7585109, F7
Pathway figure: Schematic pathway of MTHFD2-mediated reprogramming leading to inhibited lung cancer and tumor aggressiveness
